Styrene oxide
KEGG compound C02083
Also called: Styrene-7,8-oxide

[Properties]
- Formula: C8H8O
- Exact mass: 120.0575
- Mol weight: 120.15

[Reactions]
- Styrene oxide <=> Phenylacetaldehyde (R02615, EC 5.3.99.7)

[Cross-references]
- CAS: 96-09-3
- PubChem: 5168
- ChEBI: 17907
- NIKKAJI: J5.159D
